ING6-MYST4 (ING5-MYST4(MOZ) HAT)
Signalling relations curated in SPIKE. Organism: Homo sapiens.

- Complex with members: ING5, BRPF1, BRD1, KAT6B
- Interacts with: MCM2-7 [PMID 16387653]